# reuteransucrase
KEGG ortholog K27185
Symbol: gtfO, gtfA
EC: 2.4.1.395

Functional classification:
  KEGG Orthology (KO) > Not Included in Pathway or Brite > Unclassified: metabolism > Enzymes with EC numbers
  Enzymes > 2. Transferases > 2.4  Glycosyltransferases > 2.4.1  Hexosyltransferases > 2.4.1.395  reuteransucrase

Cross-references:
  COG: COG5263
  CAZy: GH70

References:
  Kralj S et al. Highly hydrolytic reuteransucrase from probiotic Lactobacillus reuteri strain ATCC 55730. Appl Environ Microbiol 71:3942-50 (2005) doi:10.1128/AEM.71.7.3942-3950.2005
  Kralj S et al. Molecular characterization of a novel glucosyltransferase from Lactobacillus reuteri strain 121 synthesizing a unique, highly branched glucan with alpha-(1-->4) and alpha-(1-->6) glucosidic bonds. Appl Environ Microbiol 68:4283-91 (2002) doi:10.1128/AEM.68.9.4283-4291.2002
